NLN (Homo sapiens): relations recorded in Recon X
Pathway Commons derived these pairs by rule from the database's reactions. Any PMIDs belong to those reactions, and may not test the pair.

NLN controls consumption of Tyr-Ile-Leu [PMID 8869556, 9257187, 11284698]; neurotensin [PMID 8869556, 9257187, 11284698].
NLN controls production of Tyr-Ile-Leu [PMID 8869556, 9257187, 11284698]; neurotensin [PMID 8869556, 9257187, 11284698].